Pathway: N(7)-methylguanine-tRNA biosynthesis
Organism: Geobacillus thermodenitrificans (strain NG80-2)

Class: tRNA modification

Member: tRNA (guanine-N(7)-)-methyltransferase, gene trmB (GTNG_2728), UniProt A4IRW9, EC 2.1.1.33
  guanosine(46) in tRNA + S-adenosyl-L-methionine = N(7)-methylguanosine(46) in tRNA + S-adenosyl-L-homocysteine [RHEA:42708]
  Function: Catalyzes the formation of N(7)-methylguanine at position 46 (m7G46) in tRNA.
  Evidence for the pathway: by sequence model
